XXYLT1 (Homo sapiens): relations recorded in Comparative Toxicogenomics Database
Gene-to-gene relations here were derived automatically, often by joining two papers through a shared chemical. They need not mean that one gene acts on the other.

XXYLT1 has its expression controlled by PIK3CA [PMID 20453058].
XXYLT1 is affected by 17beta-estradiol [PMID 23019147]; Arsenic [PMID 25304211]; N(alpha)-methyl-L-tryptophan [PMID 31054353]; aflatoxin B1 [PMID 30157460]; all-trans-retinoic acid [PMID 33167477]; aristolochic acid A [PMID 33212167]; benzo[a]pyrene [PMID 20106945, 21632981, 30157460]; bisphenol A [PMID 31601247]; bisphenol F [PMID 31601247]; bortezomib [PMID 20977926]; cisplatin [PMID 27392435]; cobalt dichloride [PMID 19320972]; copper(II) sulfate [PMID 19549813]; cyclosporin A [PMID 25562108]; ethyl methanesulfonate [PMID 23649840]; formaldehyde [PMID 23649840]; fulvestrant [PMID 31601247]; genistein [PMID 23019147]; methyl methanesulfonate [PMID 23649840]; paracetamol [PMID 26690555]; sodium arsenite [PMID 34032870]; temozolomide [PMID 31758290]; valproic acid [PMID 29154799].